Guanine nucleotide-binding protein G(I)/G(S)/G(O) subunit gamma-11 (gene GNG11, UniProt P61952, HMDBP02199, locus 7q21)

Organism: Homo sapiens
Location: Cell membrane; Lipid-anchor; Cytoplasmic side (Potential)
General function: Involved in signal transducer activity
Specific function: Guanine nucleotide-binding proteins (G proteins) are involved as a modulator or transducer in various transmembrane signaling systems. The beta and gamma chains are required for the GTPase activity, for replacement of GDP by GTP, and for G protein- effector interaction
Domains: G-gamma (PF00631)

Associated metabolites
Guanosine triphosphate; Guanosine diphosphate; Guanosine monophosphate

Gene Ontology
Component: membrane part; extrinsic to membrane; extrinsic to plasma membrane; cell part; heterotrimeric g-protein complex
Function: signal transducer activity; molecular transducer activity
Process: g-protein coupled receptor protein signaling pathway; cell surface receptor linked signaling pathway; signaling pathway; signaling

References
PMID 15489334, PMID 12853948, PMID 7665596